Annexin a2 Promotes Development in Arthritis through Neovascularization by Amplification Hedgehog Pathway
The Annexin a2 Promotes Development in Arthritis through Neovascularization by Amplification Hedgehog Pathway. Jun Yi, et al. PLoS One. 2016;11(3):e0150363. PMC4786284, F6

In the pathogenesis of RA, the over-expression of Axna2 on vascular endothelial cells could bind Axna2R and activate the HH signaling, causing increasd expression of angiogenic factor, and ultimately promote neovascularization.

Possible Homo sapiens genes, matched automatically to the figure's text: IH, DHH, SHH, SUFU
